IMD3 (SGD:S000004424)
Organism: Saccharomyces cerevisiae S288C
Type: Gene Ontology causal activity model

Annotated activities:
- IMD3 has IMP dehydrogenase activity [author statement supported by traceable reference: PMID 11441018]
- IMD3 has mRNA binding [high throughput direct assay: PMID 23222640]
- IMD3 acts in GTP biosynthetic process [author statement supported by traceable reference: PMID 11441018]
Other statements:
- IMD3 (located in cytoplasm) [direct assay: PMID 23222640]
- IMD3 (located in plasma membrane) [high throughput direct assay: PMID 16622836]